Ortholog: 2,3-bisphosphoglycerate-independent phosphoglycerate mutase
KEGG ortholog K15633
Symbol: gpmI
EC: 5.4.2.12

Reactions catalysed:
* 2-Phospho-D-glycerate <=> 3-Phospho-D-glycerate (R01518)

Pathways:
* Glycolysis / Gluconeogenesis (map00010)
* Glycine, serine and threonine metabolism (map00260)
* Methane metabolism (map00680)
* Metabolic pathways (map01100)
* Biosynthesis of secondary metabolites (map01110)
* Microbial metabolism in diverse environments (map01120)
* Carbon metabolism (map01200)
* Biosynthesis of amino acids (map01230)

Modules:
* Glycolysis (Embden-Meyerhof pathway), glucose => pyruvate (M00001)
* Glycolysis, core module involving three-carbon compounds (M00002)
* Gluconeogenesis, oxaloacetate => fructose-6P (M00003)

Functional classification:
* Enzymes > 5. Isomerases > 5.4  Intramolecular transferases > 5.4.2  Phosphotransferases (phosphomutases) > 5.4.2.12  phosphoglycerate mutase (2,3-diphosphoglycerate-independent)

Genes in model organisms:
* Caenorhabditis elegans (nematode): ipgm-1
* Arabidopsis thaliana (thale cress): iPGAM1, iPGAM2
* Escherichia coli K-12 MG1655: gpmM
* Bacillus subtilis subsp. subtilis 168: pgm
* Oryza sativa japonica (Japanese rice): 4327493, 4332728, 4339133
* Pseudomonas aeruginosa PAO1: pgm
* Synechocystis sp. PCC 6803: yibO

Cross-references:
* COG: COG0696
* GO: 0046537

References:
* Fraser HI et al. The two analogous phosphoglycerate mutases of Escherichia coli. FEBS Lett 455:344-8 (1999) doi:10.1016/S0014-5793(99)00910-2
* Leyva-Vazquez MA and Setlow P. Cloning and nucleotide sequences of the genes encoding triose phosphate isomerase, phosphoglycerate mutase, and enolase from Bacillus subtilis. J Bacteriol 176:3903-10 (1994) PMID:8021172
